# Marseillevirus highly derived D5-like helicase-primase
KEGG ortholog K26895
